myosin light chain kinase 2
Class: enzyme
Family: Myosin Light Chain Kinase (MLCK) family
Genes: human MYLK2; mouse Mylk2; rat Mylk2

Ligands:
1. Endogenous: calmodulin [CALM1|CALM2|CALM3] (activator, activation, non-selective; human; PMID 156362)
2. GSK2606414 (inhibitor, inhibition; pIC50 6.2; human; PMID 22827572)